Pathway figure: Spina Bifida
Paper: Spina Bifida. Andrew J. Copp, et al. Nat Rev Dis Primers. ;1:15007-15007. PMC4898641, F7
Candidate Homo sapiens genes, from OCR of the figure and alias matching: MTHFR

Caption: Maternal supplementation with folic acid prevents many cases of spina bifida, most probably through its regulation of epigenetic modifications (methylation) and/or cell proliferation (through a role in the synthesis of purines and pyrimidines) in the embryo, although the exact mechanism is incompletely understood. However, defects in enzymes involved in these pathways might mean that folic acid supplementation alone is inadequate and point to the need to supplement with other metabolites (green boxes). Thus far, mutations in the genes encoding several enzymes involved in the folate one-carbon metabolism pathway (especially in the gene encoding 5,10-methylenetetrahydrofolate reductase (MTHFR); maternal and fetal mutations) and the glycine cleavage system (which produces formate in the mitochondria; fetal mutations only) have been definitively associated with increased risk of spina bifida. Solid arrows indicate the key metabolic reactions. Dashed arrows indicate metabolic pathways that involve multiple reactions.
